Caption: Juvenile hormone and ecdysteroid hormone biosynthesis with number of hits from the Tuta absoluta transcriptome. a. The analysis of the transcriptome identified homologues genes coding for enzymes of the Juvenile Hormone biosynthetic pathway, including Farnesylpyrophosphate synthase (Fpps); Juvenile Hormone Acid Methyltransferase (Jhamt); and Cytochrome P450 (CYP15A1); and for degradation of the Juvenile Hormone, with Juvenile Hormone Epoxide Hydrolase (Jheh); Juvenile Hormone Esterase 1 (jhe1), with respective number of identified hits at e < e−30 by Blastx. Chemical structures obtained from KEGG. b. The analysis of the transcriptome identified homologues genes coding for enzymes of the Ecdysteoid hormone biosynthetic pathway, including Cholesterol 7-dehydrogenase (Neverland); and a series of cytochrome P450 enzymes encoded by the Halloween genes, such as spook (CYP307A); phantom (CYP306A1); disembodied (CYP302A1); shadow (CYP315A1); and shade (CYP314A1). For ecdysteroid inactivation, a 26-dehydroxylase (CYP18A1), with respective number of identified hits at e < e−30 by Blastx. Chemical structures obtained from KEGG
Paper: De novo transcriptome assembly and analysis to identify potential gene targets for RNAi-mediated control of the tomato leafminer (Tuta absoluta). Roberto de A. Camargo, et al. BMC Genomics. 2015;16(1):635. PMC4550053, F6
Pathway figure: Juvenile hormone and ecdysteroid hormone biosynthesis with number of hits from the Tuta absoluta transcriptome
